Reaction: 1,2-dihexadecanoyl-sn-glycero-3-phosphoethanolamine + apolipoprotein = 2-hexadecanoyl-sn-glycero-3-phosphoethanolamine + Lipoprotein
Mass and charge balanced.
Compounds:
- 1,2-dihexadecanoyl-sn-glycero-3-phosphoethanolamine (MNXM32178; chebi:73005), C37H74NO8P, charge 0, SMILES CCCCCCCCCCCCCCCC(=O)OC[C@H](COP(=O)([O-])OCC[NH3+])OC(=O)CCCCCCCCCCCCCCC
- apolipoprotein (named as in the source reaction)
- 2-hexadecanoyl-sn-glycero-3-phosphoethanolamine (MNXM34810; chebi:131743), C21H44NO7P, charge 0, SMILES CCCCCCCCCCCCCCCC(=O)O[C@H](CO)COP(=O)(O)OCCN
- Lipoprotein (MNXM7493; biggM:lpp), C19H35NO2S*2, charge 0, SMILES [*]SCC(NC(=O)CCCCCCCCCCCCCCC)C([*])=O

The same reaction in each source database:
- BiGG: 2-Acyl-sn-glycero-3-phosphoethanolamine (n-C16:0) + Lipoprotein = Applipoprotein + Phosphatidylethanolamine (dihexadecanoyl, n-C16:0)

Names: Apolipoprotein N-acyltransferase (phosphatidylethanolamine, periplasm)

Source identifiers: BiGG ALPATE160pp
MetaNetX MNXR152959
